Lipe (lipase E, hormone sensitive type)
Rattus norvegicus, PhosphoSitePlus regulatory sites

Protein type: EC 3.1.1.79; Lipase
UniProt: P15304

Modified sites with a known effect (4):
- S863 phosphorylation: LTESMRRsVSEAALA | function: enzymatic activity, induced | process: transcription, induced | note: regulation of steroidogenesis | PMID 28716938; 9636039
- S865 phosphorylation: ESMRRSVsEAALAQP | function: enzymatic activity, induced | PMID 9636039
- S900 phosphorylation: GNSEPSDsPEMSQSM | function: enzymatic activity, induced | PMID 11581251
- S960 phosphorylation: GFHPRRSsQGVLHMP | domain Abhydrolase_3 | process: transcription, induced | note: regulation of steroidogenesis | PMID 28716938
